Text mining of the figure suggests these Homo sapiens genes: C5

Caption: The major anthocyanin of ‘Taihei’ wild-type chrysanthemum was cyanidin-based anthocyanin (A1). F3'5'H, flavonoid 3',5-hydroxylase; A3′5′GT, UDP-glucose:anthocyanin 3′,5′-O-glucosyltransferase.
Paper: Generation of blue chrysanthemums by anthocyanin B-ring hydroxylation and glucosylation and its coloration mechanism. Naonobu Noda, et al. Sci Adv. 2017 Jul;3(7):e1602785. PMC5529055, Fig. 1
Pathway figure: Generation of blue chrysanthemums by anthocyanin B-ring hydroxylation and glucosylation and its coloration mechanism
